Cob(I)alamin-HBI (cpd15837) in ModelSEED biochemistry

formula C60H84CoN13O15P, charge -1, mass 1316.0

BiGG cbl1hbi

Formed in:
- H2O [inside] + ATP [inside] + Cob(I)alamin-HBI [outside] => ADP [inside] + Phosphate [inside] + H+ [inside] + Cob(I)alamin-HBI [inside] (rxn10450)
Consumed in:
- ATP + H+ + Cob(I)alamin-HBI <=> Triphosphate + Adenosylcobalamin-HBI (rxn10451)